bioallethrin
organism not stated, Comparative Toxicogenomics Database, MeSH C018465

Bioallethrin results in decreased expression of:
- CCL2, KDR (PMID 21788198)

Bioallethrin affects the expression of:
- PLAUR, SERPINE1 (PMID 21788198)
